A lipid-related gene of Mus musculus (LIPID MAPS Proteome Database).

GO function: glycosylphosphatidylinositol phospholipase D activity (IEA); phospholipase D activity (IDA)
GO process: GPI anchor release (IDA)
GO component: proteinaceous extracellular matrix (IDA)
Domains: FG-GAP repeat; Glycoprotein phospholipase D; Integrin alpha beta-propellor; Phospholipase C/D

The entry described above is Gpld1, glycosylphosphatidylinositol specific phospholipase D1 (Mus musculus).